Regulon: y3436 regulon
Organism: Yersinia pestis KIM
Source: RegPrecise 3
Regulator type: Transcription factor
Regulation mode: repressor
Size: 2 genes in 2 operons
Method: comparative genomics reconstruction; positions are relative to the first gene's start codon
Biological process: Sugar utilization
Regulator family: LacI
Regulator locus tag: y3436
Regulog: y3436 - Enterobacteriales

Regulated operons:
Operon y3436
  Site: AATATATTAGCTAATAAACT at -257 (score 6.6)
  y3436: Transcriptional regulator, LacI family
Operon GH5
  Site: AGTTTATTAGCTAATATATT at -192 (score 6.6)
  GH5 (y3438): Glycoside hydrolase, family 5
